Ferulic acid decarboxylase 1 (FDC1, UniProt Q03034)

Organism: Saccharomyces cerevisiae S288C
EC: 4.1.1.102

Function
Catalyzes the reversible decarboxylation of aromatic carboxylic acids like ferulic acid, p-coumaric acid or cinnamic acid, producing the corresponding vinyl derivatives 4-vinylphenol, 4-vinylguaiacol, and styrene, respectively, which play the role of aroma metabolites (PubMed:20471595, PubMed:25647642). Not essential for ubiquinone synthesis (PubMed:20471595).

Reactions catalysed
2-Methoxy-4-vinylphenol + Carbon dioxide <=> ferulic acid + Hydrogen Ion